Organism: Homo sapiens

Regulation collected from pathway and interaction resources:
1. RELA (Transcription factor p65) induces transcription of [this gene product] [TransmiR; PMID 24736457]
2. SP1 (Transcription factor Sp1) induces transcription of [this gene product] [TransmiR; PMID 24736457]

Target: hsa-miR-3151-5p
Identifier: MIMAT0015024